Schematic diagram illustrating the different mechanisms by which P2 receptor subtypes might alter cancer cell function
Short- and long-term (trophic) purinergic signalling. Geoffrey Burnstock. Philos Trans R Soc Lond B Biol Sci. 2016 Aug 5;371(1700):20150422. PMC4938022, F5

Schematic diagram illustrating the different mechanisms by which P2 receptor subtypes might alter cancer cell function. P2Y1 and P2Y2 receptors could affect the rate of cell proliferation through altering the intracellular levels of cAMP by modulating adenylyl cyclase (AC) or by increasing intracellular calcium levels through the phospholipase C (PLC) pathway. P2X5 and P2Y11 receptor activation might switch the cell cycle from proliferation into a state of differentiation. The P2X7 receptor activates the apoptotic caspase enzyme system. IP3, inositol trisphosphate. (Redrawn from [], and reproduced from [] with permission.)

Automatic matches of the figure's words to Homo sapiens gene names (unchecked): CASP9, ADCY5, ADCY3, CASP14, CASP8, PLCD4, ADCY2, CASP10, CASP1, CASP12, ADCY9, ADCY1, PLCD3, PLCB3, CASP2, ADCY6, PLCB2, CASP7, ADCY8, PLCG2, ADCY4, ADCY10, CASP4, PLCB1, PLCE1, CASP5, ADCY7, PLCB4, CASP3, PLCZ1, PLCG1, CASP6, PLCD1
